Pathway figure: P53 signaling pathway
Paper: Microarray Technology Reveals Potentially Novel Genes and Pathways Involved in Non-Functioning Pituitary Adenomas. X Qiao, et al. Balkan J Med Genet. 2016 Dec 1;19(2):5-16. PMC5343325, Figure 3
Text mining of the figure suggests these Homo sapiens genes: CYRIA, CDK2, ATM, ATR, BAD, MYC, CASP3, TSC2, PTEN

Caption: The p53 signaling pathway. Genes down-regulated in NFPAs are shown in green, while up-regulated genes are in red.
